MNXR161129: Phospholipid: diacylglycerol acyltransferase (20:5(5Z,8Z,11Z,14Z,17Z)/20:5(5Z,8Z,11Z,14Z,17Z)/20:5(5Z,8Z,11Z,14Z,17Z))

Reaction: 1,2-Diacyl-sn-glycerol(20:5(5Z,8Z,11Z,14Z,17Z)/20:5(5Z,8Z,11Z,14Z,17Z)) + Phosphatidylethanolamine(22:6(4Z,7Z,10Z,13Z,16Z,19Z)/20:5(5Z,8Z,11Z,14Z,17Z)) = 1-22:6(4Z,7Z,10Z,13Z,16Z,19Z)-2-lysophosphatidylethanolamine + Triacylglycerol (20:5(5Z,8Z,11Z,14Z,17Z)/20:5(5Z,8Z,11Z,14Z,17Z)/20:5(5Z,8Z,11Z,14Z,17Z))
Not balanced or not checked.

The same reaction in each source database:
- BiGG PLDAGAT_EPA_EPA_EPA_PE_15_c (Phospholipid: diacylglycerol acyltransferase (20:5(5Z,8Z,11Z,14Z,17Z)/20:5(5Z,8Z,11Z,14Z,17Z)/20:5(5Z,8Z,11Z,14Z,17Z))): 1-22:6(4Z,7Z,10Z,13Z,16Z,19Z)-2-lysophosphatidylethanolamine + Triacylglycerol (20:5(5Z,8Z,11Z,14Z,17Z)/20:5(5Z,8Z,11Z,14Z,17Z)/20:5(5Z,8Z,11Z,14Z,17Z)) = 1,2-Diacyl-sn-glycerol(20:5(5Z,8Z,11Z,14Z,17Z)/20:5(5Z,8Z,11Z,14Z,17Z)) + Phosphatidylethanolamine(22:6(4Z,7Z,10Z,13Z,16Z,19Z)/20:5(5Z,8Z,11Z,14Z,17Z))
